Pathway: coenzyme A biosynthesis
Organism: Prochlorococcus marinus (strain NATL2A)

Class: Cofactor biosynthesis

Sub-pathway: CoA from (R)-pantothenate
Step 4 of 5: Phosphopantetheine adenylyltransferase, gene coaD (PMN2A_0326), UniProt Q46L10, EC 2.7.7.3
  (R)-4'-phosphopantetheine + ATP + H(+) = 3'-dephospho-CoA + diphosphate [RHEA:19801]
  Cofactors: Mg(2+)
  Location: Cytoplasm
  Evidence for the pathway: by sequence model
Step 5 of 5: Dephospho-CoA kinase, gene coaE (PMN2A_1382), UniProt Q46I08, EC 2.7.1.24
  3'-dephospho-CoA + ATP = ADP + CoA + H(+) [RHEA:18245]
  Location: Cytoplasm
  Evidence for the pathway: by sequence model
